Candidate Homo sapiens genes, from OCR of the figure and alias matching: MAPK3, MAPK1, EPHB2, CREB1, CREB3, CREB5, CREB3L1, CREB3L2, CREB3L3, CREB3L4, CREM, ATF1, ATF2, BCL2

Caption: The blockage of ERK1/2 and CREB inhibited the protection provided by artemisinin in DEXA-damaged BMSCs. The blockage of ERK1/2 and CREB inhibited the protective effect of artemisinin against DEXA-induced damage, including apoptosis induction, ROS accumulation, and Δψm loss. All the data strongly suggest that the protective effect of artemisinin against DEXA-induced damage in BMSCs is mediated, at least in part, by the ERK1/2-CREB signaling pathway.
Paper: Artemisinin Reverses Glucocorticoid-Induced Injury in Bone Marrow-Derived Mesenchymal Stem Cells through Regulation of ERK1/2-CREB Signaling Pathway. Jiankang Fang, et al. Oxid Med Cell Longev. 2021;2021:5574932. PMC8463250, F12
Pathway figure: Artemisinin Reverses Glucocorticoid-Induced Injury in Bone Marrow-Derived Mesenchymal Stem Cells through Regulation of ERK1/2-CREB Signaling Pathway
